Pathway: urea degradation
Organism: Burkholderia pseudomallei (strain 1710b)

Class: Nitrogen metabolism

Sub-pathway: CO(2) and NH(3) from urea (urease route)
Step 1 of 1: Urease subunit gamma, gene ureA (BURPS1710b_3133), UniProt Q3JPJ8, EC 3.5.1.5
  urea + 2 H2O + H(+) = hydrogencarbonate + 2 NH4(+) [RHEA:20557]
  Location: Cytoplasm
  Evidence for the pathway: by sequence model
Step 1 of 1: Urease subunit beta, gene ureB (BURPS1710b_3134), UniProt Q3JPJ7, EC 3.5.1.5
  urea + 2 H2O + H(+) = hydrogencarbonate + 2 NH4(+) [RHEA:20557]
  Location: Cytoplasm
  Evidence for the pathway: by sequence model
Step 1 of 1: Urease subunit alpha, gene ureC (BURPS1710b_3135), UniProt Q3JPJ6, EC 3.5.1.5
  urea + 2 H2O + H(+) = hydrogencarbonate + 2 NH4(+) [RHEA:20557]
  Cofactors: Ni cation
  Location: Cytoplasm
  Evidence for the pathway: by sequence model
